Retinoid metabolism and transport

Organism: Homo sapiens
Source: Reactome R-HSA-975634; GO: retinoid metabolic process (GO:0001523)

Vitamin A (all-trans-retinol) must be taken up, either as carotenes from plants, or as retinyl esters from animal food. The most prominent carotenes are alpha-carotene, lycopene, lutein, beta-cryptoxanthine, and especially beta-carotene. After uptake they are mostly broken down to retinal. Retinyl esters are hydrolysed like other fats. In enterocytes, retinoids bind to retinol-binding protein (RBP). Transport from enterocytes to the liver happens via chylomicrons (Harrison & Hussain 2001, Harrison 2005).
PMID: 11340090, 16011460

Parent pathway: Visual phototransduction; Metabolism of fat-soluble vitamins

Steps, following the curated links (steps without a link are placed after those that make their inputs):

Reaction 1: BCMO1:Fe2+ cleaves betaC to atRAL
Inputs: betaC [plasma membrane] + O2 [cytosol]
Outputs: 2 atRAL [cytosol]
Catalysed by: BCMO1:Fe2+ [cytosol], beta-carotene 15,15'-dioxygenase activity (EC 1.13.11.63)
As long as vitamin A is needed, beta-carotene-monooxygenase (BCMO1) catalyses the cleavage of carotenes, resulting mainly in retinal (Fierce et al. 2008).
Where:
  betaC = beta-carotene
  atRAL = all-trans-retinal
  BCMO1:Fe2+ = complex of BCMO1 (BCO1), Fe2+
PMID: 18295589
Next: step 2

Reaction 2: atRAL binds to RBP2
Inputs: atRAL + RBP2
Outputs: RBP2:atRAL
Compartment: cytosol
Catalysed by: RBP2, molecular carrier activity (active unit: RBP2)
In enterocytes, all-trans-retinal (atRAL) binds to RBP2 (CRBPII) for stabilisation, metabolism and transport (Fierce et al. 2008).
Where:
  RBP2:atRAL = complex of atRAL, RBP2
PMID: 18295589
Next: step 3, step 4

Reaction 3: AKRs reduce RBP2:atRAL to RBP2:atROL
Inputs: NADPH + H+ + RBP2:atRAL
Outputs: RBP2:atROL + NADP+
Compartment: cytosol
Catalysed by: AKRs, alcohol dehydrogenase (NADP+) activity (EC 1.1.1.2)
RDH11 is the best-characterised enzyme that reduces all-trans-retinal (atRAL) to all-trans-retinol (atROL). In addition, several aldo-keto reductase (AKR) enzymes from subfamilies 1B and 1C also show all-trans-retinal (atRAL) reductase activity. AKR1B10 shows high reductase activity towards atRAL (Gallego et al. 2007, Ruiz et al. 2009) whereas AKR1C1, 1C3 and 1C4 all show much lower reductase activity towards arRAL (Ruiz et al. 2011).
Where:
  RBP2:atROL = complex of atROL, RBP2
  atROL = all-trans-retinol
  AKRs = any of AKR1B10, AKR1C1, AKR1C3, AKR1C4
PMID: 19014918, 21851338, 18087047
Next: step 8

Reaction 4: RDH11 reduces RBP2:atRAL to RBP2:atROL
Inputs: NADPH + H+ + RBP2:atRAL
Outputs: RBP2:atROL + NADP+
Compartment: cytosol
Catalysed by: RDH11 [endoplasmic reticulum membrane], oxidoreductase activity, acting on the CH-OH group of donors, NAD or NADP as acceptor (EC 1.1.1)
Although the enzyme catalysing retinal reduction in human enterocytes is not identified, the best candidate is retinol dehydrogenase 11 (RDH11, RalR1). It is expressed in the intestine, has a basic pH optimum, and localises to the ER membrane where LRAT catalyses the next step in the pathway. However, RDH11 catalyses retinal reduction to retinol in vitro and uses NADPH as cofactor (Fierce et al. 2008).
PMID: 18295589
Next: step 8

Reaction 5: PNLIP:CLPS hydrolyses RPALM to atROL and PALM
Inputs: H2O [extracellular region] + RPALM [extracellular region]
Outputs: PALM [plasma membrane] + atROL [plasma membrane] + H+ [extracellular region]
Catalysed by: PNLIP:CLPS [extracellular region], retinyl-palmitate esterase activity (active unit: PNLIP) (EC 3.1.1.21)
Part of nutritional vitamin A is in the form of retinyl esters (REs). The main fatty acids which can form esters with retinol are palmitate, oleate, stearate and linoleate. REs are digested together with other lipids, and by the same enzymes. Pancreatic lipase catalyses the hydrolysis of RE to all-trans-retinol (atROL) and fatty acid which are then both taken up by enterocytic cell membranes (Bennekum et al. 2000).
Where:
  RPALM = all-trans-retinyl palmitate
  PALM = hexadecanoate
  PNLIP:CLPS = complex of PNLIP, CLPS
PMID: 10769148
Next: step 7

Reaction 6: PLB1 hydrolyses RPALM to atROL
Inputs: H2O [extracellular region] + RPALM [extracellular region]
Outputs: PALM [plasma membrane] + atROL [plasma membrane]
Catalysed by: PLB1 [plasma membrane], retinyl-palmitate esterase activity (EC 3.1.1.21)
Part of retinol ester hydrolase activity in the small intestine is associated with the brush border membrane but the protein having it is not identified. It is thought to be phospholipase B (Rigtrup et al. 1994).
PMID: 8017323
Next: step 7

Reaction 7: atROL binds to RBP2
Inputs: RBP2 [cytosol] + atROL [plasma membrane]
Outputs: RBP2:atROL [cytosol]
Catalysed by: RBP2 [cytosol], all-trans-retinol binding (active unit: RBP2)
In enterocytes, the dominant retinol-binding protein is RBP2 (CRBPII) which is abundant and binds retinol faster than the cell membrane. So, even though lipophilic retinol can easily enter the cell membrane of bowel enterocytes, it is collected by the abundancy of RBP2 into the enterocyte cytosol where it is further processed (Inagami & Ong 1997).
PMID: 1542003
Next: step 8

Reaction 8: LRAT esterifies RBP2:atROL and FACYLs to atREs
Inputs: RBP2:atROL [cytosol] + PC [plasma membrane]
Outputs: atRE [cytosol] + RBP2 [cytosol] + 2acPC [plasma membrane]
Catalysed by: LRAT [endoplasmic reticulum membrane], phosphatidylcholine-retinol O-acyltransferase activity (EC 2.3.1.135)
Lecithin retinol acyltransferase (LRAT), associated with the endoplasmic reticulum mem-brane catalyzes the transfer of fatty acyl residues from phospholipids (annotated here as phosphatidylcholine, PC) in lecithin to all-trans-retinol (atROL), forming all-trans-retinyl esters (atREs). This reaction in enterocytes generates atREs that can be packaged into chylomicrons for transport (Ruiz et al. 1999; Xue et al. 2006).
Where:
  PC = 1,2-diacyl-sn-glycero-3-phosphocholine
  atRE = all-trans-retinyl ester
  2acPC = 2-acyl-sn-glycero-3-phosphocholine
PMID: 9920938, 16939223
Next: step 9

Reaction 9: atREs binds to nascent CM
Inputs: nascent CM + atRE
Outputs: nascent CM:atREs
Compartment: cytosol
Catalysed by: nascent CM, molecular carrier activity
Chylomicrons (CM) are large (75–450 nm), spherical lipoprotein particles secreted by intestinal cells postprandially and transport dietary fat and fat-soluble vitamins in the lymphatic system (Nayak et al. 2001, During & Harrison 2007). All-trans-retinyl esters (atREs) are packaged into nascent chylomicrons.
Where:
  nascent CM = complex of ApoB-48:TG:PL complex, 100 TAG, APOA2(24-100), APOA4, 2 CHOL, 3 CHEST, APOA1(25-267)
  ApoB-48:TG:PL complex = complex of 60 PL, 40 TAG, apoB-48
  PL = phospholipid
  TAG = triglyceride
  CHOL = cholesterol
  CHEST = cholesteryl ester
  nascent CM:atREs = complex of nascent CM, atRE
PMID: 11181758, 17644776
Next: step 10

Reaction 10: Chylomicron secretion into the lymphatic system
Inputs: nascent CM:atREs [cytosol]
Outputs: nascent CM:atREs [extracellular region]
Nascent chylomicrons (CM) containing all-trans-retinyl esters (atREs) are secreted from intestinal cells and transported to the liver via the lymphatic system (Nayak et al. 2001, During & Harrison 2007).
PMID: 11181758, 17644776
Next: step 11

Reaction 11: Nascent CMs transform into mature CMs
Inputs: nascent CM:atREs + spherical HDL:apoC-II:apoC-III:apoE
Outputs: spherical HDL + mature CM:atREs
Compartment: extracellular region
Nascent chylomicrons (CMs) acquire copies of apolipoproteins C-II, C-III, and E from circulating spherical (mature) high-density lipoprotein particles, becoming mature chylomicrons (Havel et al. 1973, Bisgaier & Glickman 1983). Here, this interaction is annotated to involve the transfer of a single copy of each lipoprotein, but a mature chylomicron in fact contains approximately 25 copies of apolipoprotein E and 180 copies of C apolipoproteins (Bhattacharya & Redgrave 1981).
Where:
  spherical HDL:apoC-II:apoC-III:apoE = complex of APOC3, spherical HDL, apoE, APOC2
  spherical HDL = complex of 160 CHEST, 4 APOA1(25-267), 140 PL, 20 TAGs, 40 CHOL
  TAGs = triglyceride
  mature CM:atREs = complex of APOC3, 3 CHEST, apoE, atRE, APOA2(24-100), APOA1(25-267), APOC2, ApoB-48:TG:PL complex, APOA4, 100 TAGs, 2 CHOL
PMID: 6405679, 7288288, 4345202
Next: step 12

Reaction 12: LPL hydrolyses TGs from mature CMs
Inputs: mature CM:atREs
Outputs: 50 LCFAs + 50 DAGs + CR:atREs
Compartment: extracellular region
Catalysed by: GPIHBP1:HSPG:LPL dimer [plasma membrane], lipoprotein lipase activity (active unit: LPL dimer) (EC 3.1.1.34)
Lipoprotein lipase dimers (LPL:LPL) are tethered to heparan sulfate proteoglycans (HSPG) at endothelial cell surfaces (Fernandez-Borja et al. 1996; Peterson et al. 1992). Both syndecan 1 (Rosenberg et al. 1997) and perlecan (Goldberg 1996) HSPG molecules are capable of tethering LPL. The LPL enzyme catalyzes the hydrolysis and release of triacylglycerols (TG) associated with circulating chylomicrons to leave a CM remnant (CR). This reaction is annotated here as causing the hydrolysis and release of 50 molecules of TG. In vivo, the number is much larger, and TG depletion probably occurs in the course of multiple encounters between a chylomicron and endothelial LPL. This reaction is strongly activated by chylomicron-associated apo C-II protein both in vivo and in vitro (Jackson et al. 1986). Chylomicron-associated apoC-II protein inhibits LPL activity in vitro (Brown and Baginsky 1972), and recent studies have indicated a positive regulatory role for apoA-5 protein, though its molecular mechanism of action remains unclear (Marcais et al. 2005; Merkel and Heeren 2005). CRs can then be taken up by liver parenchymal cells in two ways; 1) directly by the LDL receptor or 2) apoE/HSPG-directed uptake by LDL receptor-related proteins.
Where:
  LCFAs = long-chain fatty acid
  DAGs = diglyceride
  CR:atREs = complex of atRE, TG-depleted chylomicron
  TG-depleted chylomicron = complex of APOC3, 3 CHEST, apoE, APOA2(24-100), APOA1(25-267), APOC2, ApoB-48:TG:PL complex, APOA4, 50 TAGs, 2 CHOL
  GPIHBP1:HSPG:LPL dimer = complex of HSPG:LPL dimer, GPIHBP1
  HSPG:LPL dimer = complex of LPL dimer, HSPG
  LPL dimer = complex of 2 LPL
  HSPG = heparan sulfate proteoglycan
PMID: 8728311, 3942763, 16200205, 5057882, 1279089, 16200213, 9151776, 8732771
Next: step 16, step 13

Reaction 13: CR:atREs binds apoE and HSPG
Inputs: HSPGs [plasma membrane] + apoE [extracellular region] + CR:atREs [extracellular region]
Outputs: CR:atREs:HSPG:apoE [plasma membrane]
Catalysed by: apoE [extracellular region], low-density lipoprotein particle receptor binding (active unit: apoE)
When the low-density lipoprotein receptor (LDLR) is missing, saturated or inhibited, chylomicron remnants (CRs) containing all-trans-retinyl esters (atREs) bind apolioprotein E (apoE). ApoE, secreted by hepatocytes, acts as a high-affinity ligand for the LDL-related receptor protein (LRP) family. CR:atREs:apoE then binds to cell-surface heparan sulfate proteoglycan (HSPG), abundant in the space of Disse. HSPG/apoE binding plays a critical role in the capture of CR:atREs, ready for internalization via LRPs (Futamura et al. 2005, Yamauchi et al. 2008).
Where:
  HSPGs = any of HS(1)-PGs, HS(2)-PGs, HS(3)-PGs, HS(4)-PGs, HS(5)-PGs, HS/HPIN-PGs
  HS(1)-PGs = any of HS(1)-AGRN, HS(1)-GPC1, HS(1)-GPC2, HS(1)-GPC3, HS(1)-GPC4, HS(1)-GPC5, HS(1)-GPC6, HS(1)-HSPG2, HS(1)-SDC1, HS(1)-SDC2, HS(1)-SDC3, HS(1)-SDC4
  HS(1)-AGRN: with O-xylosyl-L-serine
  HS(1)-GPC1: with O-xylosyl-L-serine
  HS(1)-GPC2: with O-xylosyl-L-serine
  HS(1)-GPC3: with O-xylosyl-L-serine
  HS(1)-GPC4: with O-xylosyl-L-serine
  HS(1)-GPC5: with O-xylosyl-L-serine
  HS(1)-GPC6: with O-xylosyl-L-serine
  HS(1)-HSPG2: with O-xylosyl-L-serine
  HS(1)-SDC1: with O-xylosyl-L-serine
  HS(1)-SDC2: with O-xylosyl-L-serine
  HS(1)-SDC3: with O-xylosyl-L-serine
  HS(1)-SDC4: with O-xylosyl-L-serine
  HS(2)-PGs = any of HS(2)-AGRN, HS(2)-GPC1, HS(2)-GPC2, HS(2)-GPC3, HS(2)-GPC4, HS(2)-GPC5, HS(2)-GPC6, HS(2)-HSPG2, HS(2)-SDC1, HS(2)-SDC2, HS(2)-SDC3, HS(2)-SDC4
  HS(2)-AGRN: with O-xylosyl-L-serine
  HS(2)-GPC1: with O-xylosyl-L-serine
  HS(2)-GPC2: with O-xylosyl-L-serine
  HS(2)-GPC3: with O-xylosyl-L-serine
  HS(2)-GPC4: with O-xylosyl-L-serine
  HS(2)-GPC5: with O-xylosyl-L-serine
  HS(2)-GPC6: with O-xylosyl-L-serine
  HS(2)-HSPG2: with O-xylosyl-L-serine
  HS(2)-SDC1: with O-xylosyl-L-serine
  HS(2)-SDC2: with O-xylosyl-L-serine
  HS(2)-SDC3: with O-xylosyl-L-serine
  HS(2)-SDC4: with O-xylosyl-L-serine
  HS(3)-PGs = any of HS(3)-AGRN, HS(3)-GPC1, HS(3)-GPC2, HS(3)-GPC3, HS(3)-GPC4, HS(3)-GPC5, HS(3)-GPC6, HS(3)-HSPG2, HS(3)-SDC1, HS(3)-SDC2, HS(3)-SDC3, HS(3)-SDC4
  HS(3)-AGRN: with O-xylosyl-L-serine
  HS(3)-GPC1: with O-xylosyl-L-serine
  HS(3)-GPC2: with O-xylosyl-L-serine
  HS(3)-GPC3: with O-xylosyl-L-serine
  HS(3)-GPC4: with O-xylosyl-L-serine
  HS(3)-GPC5: with O-xylosyl-L-serine
  HS(3)-GPC6: with O-xylosyl-L-serine
  HS(3)-HSPG2: with O-xylosyl-L-serine
  HS(3)-SDC1: with O-xylosyl-L-serine
  HS(3)-SDC2: with O-xylosyl-L-serine
  HS(3)-SDC3: with O-xylosyl-L-serine
  HS(3)-SDC4: with O-xylosyl-L-serine
  HS(4)-PGs = any of HS(4)-AGRN, HS(4)-GPC1, HS(4)-GPC2, HS(4)-GPC3, HS(4)-GPC4, HS(4)-GPC5, HS(4)-GPC6, HS(4)-HSPG2, HS(4)-SDC1, HS(4)-SDC2, HS(4)-SDC3, HS(4)-SDC4
  HS(4)-AGRN: with O-xylosyl-L-serine
  HS(4)-GPC1: with O-xylosyl-L-serine
  HS(4)-GPC2: with O-xylosyl-L-serine
  HS(4)-GPC3: with O-xylosyl-L-serine
  HS(4)-GPC4: with O-xylosyl-L-serine
  HS(4)-GPC5: with O-xylosyl-L-serine
  HS(4)-GPC6: with O-xylosyl-L-serine
  HS(4)-HSPG2: with O-xylosyl-L-serine
  HS(4)-SDC1: with O-xylosyl-L-serine
  HS(4)-SDC2: with O-xylosyl-L-serine
  HS(4)-SDC3: with O-xylosyl-L-serine
  HS(4)-SDC4: with O-xylosyl-L-serine
  HS(5)-PGs = any of HS(5)-AGRN, HS(5)-GPC1, HS(5)-GPC2, HS(5)-GPC3, HS(5)-GPC4, HS(5)-GPC5, HS(5)-GPC6, HS(5)-HSPG2, HS(5)-SDC1, HS(5)-SDC2, HS(5)-SDC3, HS(5)-SDC4
  HS(5)-AGRN: with O-xylosyl-L-serine
  HS(5)-GPC1: with O-xylosyl-L-serine
  HS(5)-GPC2: with O-xylosyl-L-serine
  HS(5)-GPC3: with O-xylosyl-L-serine
  HS(5)-GPC4: with O-xylosyl-L-serine
  HS(5)-GPC5: with O-xylosyl-L-serine
  HS(5)-GPC6: with O-xylosyl-L-serine
  HS(5)-HSPG2: with O-xylosyl-L-serine
  HS(5)-SDC1: with O-xylosyl-L-serine
  HS(5)-SDC2: with O-xylosyl-L-serine
  HS(5)-SDC3: with O-xylosyl-L-serine
  HS(5)-SDC4: with O-xylosyl-L-serine
  HS/HPIN-PGs = any of HS(6)-AGRN, HS(6)-GPC1, HS(6)-GPC2, HS(6)-GPC3, HS(6)-GPC4, HS(6)-GPC5, HS(6)-GPC6, HS(6)-HSPG2, HS(6)-SDC1, HS(6)-SDC2, HS(6)-SDC3, HS(6)-SDC4
  HS(6)-AGRN: with O-xylosyl-L-serine
  HS(6)-GPC1: with O-xylosyl-L-serine
  HS(6)-GPC2: with O-xylosyl-L-serine
  HS(6)-GPC3: with O-xylosyl-L-serine
  HS(6)-GPC4: with O-xylosyl-L-serine
  HS(6)-GPC5: with O-xylosyl-L-serine
  HS(6)-GPC6: with O-xylosyl-L-serine
  HS(6)-HSPG2: with O-xylosyl-L-serine
  HS(6)-SDC1: with O-xylosyl-L-serine
  HS(6)-SDC2: with O-xylosyl-L-serine
  HS(6)-SDC3: with O-xylosyl-L-serine
  HS(6)-SDC4: with O-xylosyl-L-serine
  CR:atREs:HSPG:apoE = complex of HSPGs, apoE, CR:atREs
PMID: 15583000, 18507396
Next: step 14

Reaction 14: LRPs transport extracellular CR:atREs:HSPG:apoE to cytosol
Inputs: CR:atREs:HSPG:apoE [plasma membrane]
Outputs: CR:atREs:HSPG:apoE [early endosome]
Catalysed by: LRPs [plasma membrane], low-density lipoprotein particle receptor activity
When the low-density lipoprotein receptor (LDLR) is missing, saturated or inhibited, chylomicron remnants (CRs) containing all-trans-retinyl esters (atREs) can be cleared from circulation by interaction with cell-surface heparan sulfate proteoglycan (HSPG) and secreted apolipoprotein E (apoE). This complex is then presented to LDL receptor-related proteins (LRPs; reviews May et al. 2007, Li et al. 2001, Hussain 2001) for internalization (Ji et al. 1993).
Where:
  LRPs = any of LRP1, LRP2, LRP8, LRP10, LRP12
PMID: 7683668, 11642543, 11229872, 17457719
Next: step 15

Reaction 15: NREH hydrolyses atREs (HSPG:apoE) to atROL and FAs
Inputs: H2O [early endosome] + CR:atREs:HSPG:apoE [early endosome]
Outputs: HSPGs [plasma membrane] + H+ [early endosome] + apoE [early endosome] + chylomicron remnant [early endosome] + RCOO- [early endosome] + atROL [cytosol]
Catalysed by: NREH [early endosome], all-trans-retinyl-palmitate hydrolase, all-trans-retinol forming activity (EC 3.1.1)
Once inside liver parenchymal cells, all-trans-retinyl esters (atREs) dissociate from chylomicron-associated proteins and are hydrolysed to all-trans-retinol (atROL) and fatty acids (RCOO-) by a neutral all-trans-retinyl ester hydrolase (NREH). No NREH has been characterised yet although both acidic and neutral REH activity has been shown to be associated with endosomes and plasma membrane preparations from rodent livers (Harrison & Gad 1989, Gad & Harrison 1991, Hagen et al. 1999). As the acidity increases, early endosomes change to late endosomes and further hydrolysis of atREs is mediated by acid retinyl ester hydrolase (AREH). Like NREH, AREH has not yet been characterised (see refs above). The translocation mechanism of atROL to cytosol is unknown. All of these steps are annotated here as a single event.
Where:
  chylomicron remnant = complex of APOA2(24-100), APOC3, ApoB-48:TG:PL complex, apoE, 50 TAGs, APOC2, APOA1(25-267), 3 CHEST, 2 CHOL, APOA4
  RCOO- = fatty acid anion
PMID: 1856611, 9925661, 2793848
Next: step 18, step 26

Reaction 16: LDLR transports extracellular CR:atREs to cytosol
Inputs: CR:atREs [extracellular region]
Outputs: CR:atREs [early endosome]
Catalysed by: LDLR [plasma membrane], low-density lipoprotein particle receptor activity
Chylomicron remnants (CRs) are "sieved" when they arrive at the liver by size, the appropriate sized remnants passing through the space of Disse. Once inside, CRs containing all-trans-retinyl esters (atREs) can be directly and rapidly taken up by liver parenchymal cells via the low-density lipoprotein receptor (LDLR) using apolipoprotein E (apoE) as a ligand. Internalization of remnants occur via endocytosis (see review D'Ambrosio et al. 2011). This reaction is inferred from uptake studies in mice (Yu et al. 2000). Defects in LDLR cause familial hypercholesterolemia (FH, MIM:143890), a common autosomal disease that affects about 1 in 500 people in most countries. Abnormal LDLR doesn't remove LDL from circulation resulting in high levels of LDL in blood, leading to early cardiovascular disease via atherosclerosis. The defect was first described by Brown and Goldstein (1974).
PMID: 21350678, 4362634, 11060341
Next: step 17

Reaction 17: NREH hydrolyses atREs to atROL and FAs
Inputs: CR:atREs [early endosome] + H2O [early endosome]
Outputs: H+ [early endosome] + chylomicron remnant [early endosome] + RCOO- [early endosome] + atROL [cytosol]
Catalysed by: NREH [early endosome], all-trans-retinyl-palmitate hydrolase, all-trans-retinol forming activity (EC 3.1.1)
Once inside liver parenchymal cells, all-trans-retinyl esters (atREs) dissociate from chylomicron-associated proteins (CR) and are hydrolysed to all-trans-retinol (atROL) and fatty acids (RCOO-) by a neutral all-trans-retinyl ester hydrolase (NREH). No NREH has been characterised yet although both acidic and neutral REH activity has been shown to be associated with endosomes and plasma membrane preparations from rodent livers (Harrison & Gad 1989, Gad & Harrison 1991, Hagen et al. 1999). As the acidity increases, early endosomes change to late endosomes and further hydrolysis of atREs is mediated by acid retinyl ester hydrolase (AREH). Like NREH, AREH has not yet been characterised (see refs above). The translocation mechanism of atROL to cytosol is unknown. All of these steps are annotated here as a single event.
PMID: 1856611, 9925661, 2793848
Next: step 18, step 26

Reaction 18: atROL binds RBP1 (parenchymal cell)
Inputs: RBP1 + atROL
Outputs: RBP1:atROL
Compartment: cytosol
Catalysed by: RBP1, molecular carrier activity (active unit: RBP1)
All-trans-retinol (atROL) binds to cellular retinol-binding protein 1 (RBP1) (Folli et al. 2001). RBP1 is thought to be required for intracellular transport of atROL in the liver.
Where:
  RBP1:atROL = complex of RBP1, atROL
PMID: 11274389
Next: step 19

Reaction 19: Parenchymal atROL translocates to HSCs
Inputs: RBP1:atROL
Outputs: RBP1 + atROL
Compartment: cytosol
When the body is in a retinoid-sufficient state, all-trans-retinol (atROL) is transferred to hepatic stellate cells (HSCs) for storage. The transfer was established in rat experiments (Blomhoff et al. 1982, Blomhoff et al. 1984). The mechanism of transport is as yet unknown.
PMID: 6961410, 6420172
Next: step 20

Reaction 20: atROL binds RBP1
Inputs: RBP1 + atROL
Outputs: RBP1:atROL
Compartment: cytosol
Catalysed by: RBP1, molecular carrier activity (active unit: RBP1)
All-trans-retinol (atROL) is stored in hepatic stellate cells (HSCs) in its esterified form. Before esterification takes place, atROL binds to cellular retinol-binding protein 1 (RBP1) (Folli et al. 2001). The resultant complex (RBP1:atROL) serves as a substrate for lecithin retinol acyltransferase (LRAT), the main enzyme responsible for the esterification of atROL. It is thought the binding of RBP1 serves to translocate atROL to the endoplasmic reticulum where LRAT is located.
PMID: 9920938, 11274389
Next: step 21

Reaction 21: LRAT esterifies RBP1:atROL and FACYLs to atREs
Inputs: PC [plasma membrane] + RBP1:atROL [cytosol]
Outputs: RBP1 [cytosol] + atRE [lipid droplet] + 2acPC [plasma membrane]
Catalysed by: LRAT [endoplasmic reticulum membrane], O-palmitoyltransferase activity (EC 2.3.1)
All-trans-retinyl esters (atREs) are the main storage form of retinol in hepatic stellate cells. Lecithin retinol acyltransferase (LRAT) mediates the esterification of all-trans-retinol (atROL) with a variety of fatty acyl groups extracted from phosphocholines (PC) to form REs, which are stored in lipid droplets in the cytosol, and 2-acyl-phosphocholines. Cellular retinol-binding protein 1 (RBP1) is an effective donor of atROL for LRAT (Ruiz et al. 1999).
PMID: 9920938
Next: step 22

Reaction 22: A REH hydrolyses atREs to atROL and FAs
Inputs: H2O [cytosol] + atRE [lipid droplet]
Outputs: RCOO- [lipid droplet] + atROL [cytosol] + H+ [cytosol]
Catalysed by: Retinyl ester hydrolase [cytosol], retinyl-palmitate esterase activity (EC 3.1.1.21)
Retinyl esters (REs) are stored in lipid droplets (LDs) in hepatic stellate cells until there is a demand for retinoid by the body. Mobilization of atREs stores require lipases with retinyl ester hydrolase (REH) activity. At present, the identity of the REH mediating atRE mobilization is unknown (see reviews Shirakami et al. 2012, Schreiber et al. 2012). In studies performed with rat livers, Mello et al. found that the carboxylesterases ES4 and ES10 possessed REH activity and were localised to HSCs (Mello et al. 2008) but it's not confirmed that these are the actual REHs involved in retinoid mobilization. The human orthologue to these rat enzymes is unknown.
PMID: 21763780, 18639528, 21586336
Next: step 23

Reaction 23: atROL secreted into bloodstream
Inputs: atROL [cytosol]
Outputs: atROL [extracellular region]
Once hydrolysed from all-trans-retinyl esters (atREs), all-trans-retinol (atROL) can either be esterified for storage or secreted into the bloodstream for transport to target tissues/organs (Kanai et al. 1968). The mechanism of secretion/efflux is currently unknown.
PMID: 5675424
Next: step 24

Reaction 24: RBP4 binds atROL
Inputs: RBP4(19-201) + atROL
Outputs: RBP4:atROL
Compartment: extracellular region
Catalysed by: RBP4(19-201), all-trans-retinol binding (active unit: RBP4(19-201))
At the stellate cell surface, all-trans-retinol (atROL) binds to retinol binding protein 4 (RBP4, holo-RBP) (Kanai et al. 1968). atROL is insoluble in aqueous conditions and it's thought RBP4 picks up atROL from the outer leaflet of the plasma membrane. RBP4 is a 21 kDa protein secreted into the bloodstream by the liver in an atROL-dependent manner. Defects in RBP4 cause retinol-binding protein deficiency (RBP deficiency, MIM:180250), causing night vision problems and progressive atrophy of the retinal pigment epithelium (RPE) (Seeliger et al. 1999).
Where:
  RBP4:atROL = complex of RBP4(19-201), atROL
PMID: 5675424, 9888420
Next: step 25

Reaction 25: RBP4:atROL binds TTR
Inputs: RBP4:atROL + TTR tetramer
Outputs: TTR:RBP4:atROL
Compartment: extracellular region
Catalysed by: TTR tetramer, molecular sequestering activity (active unit: TTR)
In the bloodstream, circulating retinol binding protein 4 (RBP4, in complex with atROL), binds transthyretin (TTR, a 51 kDa protein) in a 1:1 molar complex (Naylor & Newcomer, 1999). The resultant TTR:RBP4:atROL complex is larger and therefore less susceptible to glomerular filtration, maintaining normal levels of retinoid and RBP4 in the circulation. In TTR-deficient mice, plasma levels of atROL and RBP4 were observed to be 5% of wild type levels, highlighting the importance of TTR binding to RBP4:atROL (Episkopou et al. 1993). TTR is also a transporter for thyroxine in the brain (not shown here) (Herbert et al. 1986).
Where:
  TTR tetramer = complex of 4 TTR
  TTR:RBP4:atROL = complex of RBP4:atROL, TTR tetramer
PMID: 10052934, 8384721, 3714052

Reaction 26: RETSAT reduces atROL to at-13,14-dhROL
Inputs: atROL + NAD
Outputs: at-13,14-dhROL + NADH + H+
Compartment: cytosol
Catalysed by: RETSAT [endoplasmic reticulum membrane], all-trans-retinol 13,14-reductase activity (EC 1.3.99.23)
All-trans-retinol 13,14-reductase (RETSAT) is an ER membrane-associated protein that mediates the saturation of the 13-14 double bond of all-trans-retinol (atROL) to produce all-trans-13,14-dihydroretinol (at-13,14-dhROL). The product formed is a metabolite of unknown biological function. The human activity of RETSAT is inferred from mouse Retsat enzyme assays (Moise et al. 2004). In human and mouse, RETSAT is induced during adipogenesis and is directly regulated by the transcription factor peroxisome proliferator activated receptor gamma (PPAR-gamma). Ablation of RETSAT inhibits adipogenesis but this block was not overcome by the product of RETSAT enzymatic activity. In adipose tissue, RETSAT is expressed in adipocytes but is downregulated in obesity. RETSAT could be a novel target for therapeutic intervention in metabolic disease (Schupp et al. 2009).
Where:
  at-13,14-dhROL = all-trans-13,14-dihydroretinol
PMID: 15358783, 19139408

Reaction 27: BCO2:Fe2+ cleaves betaC to APO10al and bION
Inputs: betaC + O2
Outputs: APO10al + bION
Compartment: mitochondrial matrix
Catalysed by: BCO2:Fe2+, oxidoreductase activity, acting on single donors with incorporation of molecular oxygen, incorporation of two atoms of oxygen (EC 1.13.11)
Beta,beta-carotene 9',10'-oxygenase (BCO2) is able to eccentrically cleave carotenoids to produce long chain (>C20) apocarotenoids (Amengual et al. 2011). This is in contrast to the other provitamin A-converting enzyme, BCMO1 which is able to symmetrically cleave carotenoids to produce apocarotenoids of C20 length, such as all-trans-retinal (atRAL). BCMO1 is the main enzyme involved in retinoid homeostasis and resides in the cytosol whereas BCO2 resides in the mitchondrion, has broad substrate activity and is proposed to provide an alternative, minor route for retinoid production. How apocarotenoids produced by BCO2 cleavage are utilised is the subject of further investigation (Amengual et al. 2013). Being in the mitochondrion, BCO2 is able to degrade carotenoids which, if otherwise allowed to accumulate, are implicated in oxidative damage to the cell (Amengual et al. 2011). In this example, beta-carotene (betaC) is cleaved by BCO2 to produce beta-apo-10'-carotenal (APO10al) and beta-ionone (bION) in an enterocyte cell. Carotenoids, such as betaC, can also be metabolised in many other cell types including hepatocytes and stellate cells of the liver.
Where:
  APO10al = 10'-apo-beta-carotenal
  bION = beta-ionone
  BCO2:Fe2+ = complex of Fe2+, BCO2
PMID: 21106934, 24106281

Reaction 28: APOM binds retinoids
Inputs: APOM + retinoids
Outputs: APOM:retinoids
Compartment: extracellular region
Catalysed by: APOM, molecular carrier activity (active unit: APOM)
Apoliprotein M (APOM) is a plasma protein usually associated with HDLs and to a lesser extent, with LDLs. APOM could be classed as a lipocalin (LCN) because it shares the structurally conserved beta-barrel, which in many LCNs, binds hydrophobic ligands. Mature APOM retains its signal peptide, which serves as a lipid anchor to attach it to lipoproteins, thereby keeping it in the circulation (Christoffersen et al. 2008). APOM is able to bind retinoids such as retinol, all-trans-retinoate and 9-cis-retinoate with low affinity although they may not be the natural ligands (Ahnstrom et al. 2007, Dahlback & Nielsen 2009). APOM does not bind cholesterol, vitamin K or arachidonate (Ahnstrom et al. 2007).
Where:
  retinoids = any of 9cRA, atRA, atROL
  9cRA = 9-cis-retinoic acid
  atRA = all-trans-retinoic acid
  APOM:retinoids = complex of APOM, retinoids
PMID: 17525477, 18460466

Members (44): AGRN, AKR1B10, AKR1C1, AKR1C3, AKR1C4, APOA1, APOA2, APOA4, APOB, APOC2, APOC3, APOE, APOM, BCO1, BCO2, CLPS, GPC1, GPC2, GPC3, GPC4, GPC5, GPC6, GPIHBP1, HSPG2, LDLR, LPL, LRAT, LRP1, LRP10, LRP12, LRP2, LRP8, PLB1, PNLIP, RBP1, RBP2, RBP4, RDH11, RETSAT, SDC1, SDC2, SDC3, SDC4, TTR